rasa3 (ZFIN:ZDB-GENE-090313-21)
GO-CAM causal activity model. Organism: Danio rerio.

Annotated activities:
- rasa3 acts causally upstream of or within nucleate erythrocyte differentiation [PMID 22773809]
- rasa3 acts causally upstream of or within thrombocyte differentiation [PMID 22773809]
- rasa3 acts causally upstream of or within blood vessel lumenization [PMID 29381707]